References for The Uncharacterized DUF202/YidH (YidH) Family (TC 9.B.51)
============================================================

Eichmann, C., J. Orts, C. Tzitzilonis, B. Vögeli, S. Smrt, J. Lorieau, and R. Riek. (2014). Intermolecular detergent-membrane protein noes for the characterization of the dynamics of membrane protein-detergent complexes. J Phys Chem B 118: 14288-14301.
Gerasimaitė, R., S. Sharma, Y. Desfougères, A. Schmidt, and A. Mayer. (2014). Coupled synthesis and translocation restrains polyphosphate to acidocalcisome-like vacuoles and prevents its toxicity. J Cell Sci 127: 5093-5104.
Müller, O., H. Neumann, M.J. Bayer, and A. Mayer. (2003). Role of the Vtc proteins in V-ATPase stability and membrane trafficking. J Cell Sci 116: 1107-1115.